ModelSEED biochemistry: compounds

1,2-diaminoethane (cpd24433): formula C2H9N2, charge 1, mass 60.0; SMILES NCC[NH3+]; InChIKey PIICEJLVQHRZGT-UHFFFAOYSA-O; synonyms 1,2-ethanediamine; dimethylenediamine; ethanediamine; ethylenediamine; MetaCyc CPD-3682
2,4,5,6(1H,3H)-pyrimidinetetrone (cpd24434): formula C4HN2O4, charge -1, mass 142.0; SMILES O=C1[N-]C(=O)C(=O)C(=O)N1; InChIKey HIMXGTXNXJYFGB-UHFFFAOYSA-M; synonyms 2,4,5,6-tetraoxohexahydropyrimidine; 5,6-dioxouracil; alloxan; MetaCyc CPD-3684
2-aminocaprylate (cpd24436): formula C8H17NO2, charge 0, mass 159.0; SMILES CCCCCCC([NH3+])C(=O)[O-]; InChIKey AKVBCGQVQXPRLD-UHFFFAOYSA-N; synonyms 2-aminocaprylic acid; 2-aminooctanoic acid; D,L-alpha-amino-caprylate; DL-a-amino-caprylic acid; DL-alpha-amino-caprylic acid; alpha-aminocaprylic acid; MetaCyc CPD-3687
TEP (cpd24437): formula C6H15O4P, charge 0, mass 182.0; SMILES CCOP(=O)(OCC)OCC; InChIKey DQWPFSLDHJDLRL-UHFFFAOYSA-N; synonyms ethyl phosphate; phosphoric acid, triethyl ester; triethoxyphosphine oxide; triethyl phosphate; MetaCyc CPD-3703
2-aminoethanethiol dihydrogen phosphate (ester) (cpd24438): formula C2H7NO3PS, charge -1, mass 157.0; SMILES [NH3+]CCSP(=O)([O-])[O-]; InChIKey RZPNFYXFSHGGBE-UHFFFAOYSA-M; synonyms S-(2-azaniumylethyl) phosphorothioate; cystaphos; cysteamine S-phosphate; ethanethiol, 2-amino-, S-ester with phosphorothioic acid; ethanethiol, 2-amino-, dihydrogen phosphate (ester); phosphocysteamine; phosphorothioic acid, S-(2-aminoethyl) ester; phosphorothioic acid, s-(2-aminoethyl) ester; MetaCyc CPD-3721; ChEBI 74631; reaction: H2O + 2-aminoethanethiol dihydrogen phosphate (ester) => Phosphate + Cysteamine (rxn44289)
O-phospho-D-tyrosine (cpd24440): formula C9H10NO6P, charge -2, mass 261.0; SMILES [NH3+][C@H](Cc1ccc(OP(=O)([O-])[O-])cc1)C(=O)[O-]; InChIKey DCWXELXMIBXGTH-MRVPVSSYSA-L; MetaCyc CPD-3729
MDP (cpd24441): formula CH4O6P2, charge -2, mass 176.0; SMILES O=P([O-])(O)CP(=O)([O-])O; InChIKey MBKDYNNUVRNNRF-UHFFFAOYSA-L; synonyms medronic acid; methanebisphosphonic acid; methanediphosphonic acid; methylenediphosphonate; methylenediphosphonic acid; MetaCyc CPD-3731
T3P (cpd24442): formula C10H13N2O8P, charge -2, mass 322.0; SMILES Cc1cn([C@H]2C[C@H](OP(=O)([O-])[O-])[C@@H](CO)O2)c(=O)[nH]c1=O; InChIKey XXYIANZGUOSQHY-XLPZGREQSA-L; synonyms 3' thymidylic acid; 3'-O-phosphonatothymidine; [2-(hydroxymethyl)-5-[(5-methyl-2,4-dioxo-1H-pyrimidin-1-yl)]tetrahydrofuran-3-yl]oxyphosphonic acid; deoxythymidine 3'-monophosphate; thymidine 3'-monophosphate; MetaCyc CPD-3732; ChEBI 77843; reaction: H2O + T3P => Phosphate + Thymidine (rxn43982)
thymidine 3'5'-cyclic monophosphate (cpd24443): formula C10H12N2O7P, charge -1, mass 304.0; SMILES Cc1cn([C@H]2C[C@@H]3OP(=O)([O-])OC[C@H]3O2)c(=O)[nH]c1=O; InChIKey QSJFDOVQWZVUQG-XLPZGREQSA-M; synonyms cyclic 3',5'-thymidine monophosphate; cyclic-TMP; thymidine 3',5'-cyclic monophosphate; MetaCyc CPD-3733
dithiophosphate (cpd24445): formula HO2PS2, charge -2, mass 130.0; SMILES [O-]P(O)(=S)[S-]; InChIKey NAGJZTKCGNOGPW-UHFFFAOYSA-L; MetaCyc CPD-3735
(S)-amino-4-(methylsulphonyl)butyric acid (cpd24447): formula C4H8NO5S, charge -1, mass 183.0; SMILES [NH3+][C@@H](CCS(=O)(=O)[O-])C(=O)[O-]; InChIKey VBOQYPQEPHKASR-VKHMYHEASA-M; synonyms L-methionine sulfone; MetaCyc CPD-3739
1-thio-b-D-glucose (cpd24448): formula C6H12O5S, charge 0, mass 196.0; SMILES OC[C@H]1O[C@@H](S)[C@H](O)[C@@H](O)[C@@H]1O; InChIKey JUSMHIGDXPKSID-DVKNGEFBSA-N; synonyms 1-thio-beta-D-glucose; 2-(hydroxymethyl)-6-sulfanyl-tetrahydropyran-3,4,5-triol; thioglucose; MetaCyc CPD-3742
1,1-dioxidetetrahydrothiofuran (cpd24449): formula C4H8O2S, charge 0, mass 120.0; SMILES O=S1(=O)CCCC1; InChIKey HXJUTPCZVOIRIF-UHFFFAOYSA-N; synonyms 1,1-dioxidetetrahydrothiophene; 1,1-dioxothiolan; 2,3,4,5-tetrahydrothiophene-1,1-dioxide; bondelane A; bondolane A; cyclic tetramethylene sulfone; cyclotetramethylene sulfone; dihydrobutadiene sulfone; MetaCyc CPD-3747
Polysorbate 60 (cpd24450): formula C35H68O10, charge 0, mass 648.0; SMILES CCCCCCCCCCCCCCCCCC(=O)OCCOCC(OCCOC)C1OCC(OCCOC)C1OCCOC; InChIKey OIMZBBUYJOODMX-UHFFFAOYSA-N; synonyms tween 60; MetaCyc CPD-3767
(5,6)-bisdiphosphoinositol tetrakisphosphate (cpd24455): formula C6H8O30P8, charge -12, mass 820.0; SMILES O=P([O-])([O-])O[C@@H]1[C@H](OP(=O)([O-])[O-])[C@@H](OP(=O)([O-])[O-])[C@H](OP(=O)([O-])OP(=O)([O-])O)[C@@H](OP(=O)([O-])OP(=O)([O-])O)[C@@H]1OP(=O)([O-])[O-]; InChIKey GXPFHIDIIMSLOF-YORTWTKJSA-B; synonyms 5,6-[PP]2-InsP4; 5,6-bisdiphosphoinositol-1D-myoinositol (1,2,3,4)tetrakisphosphate; MetaCyc CPD-3841
1D-myo-inositol 6-diphospho-(1,2,4,5)-tetrakisphosphate (cpd24456): formula C6H8O24P6, charge -10, mass 660.0; SMILES O=P([O-])([O-])O[C@@H]1[C@@H](OP(=O)([O-])OP(=O)([O-])O)[C@H](OP(=O)([O-])[O-])[C@@H](OP(=O)([O-])[O-])[C@@H](O)[C@H]1OP(=O)([O-])[O-]; InChIKey FFZGWHDHUIRNPY-KXXVROSKSA-D; synonyms 5-PP-InsP4; 5-diphospho-1D-myo-inositol 1,3,4,6-tetrakisphosphate; MetaCyc CPD-3843; ChEBI 142939; reaction: H2O + 1D-myo-inositol 6-diphospho-(1,2,4,5)-tetrakisphosphate => Phosphate + 2 H+ + Inositol 1,3,4,5,6-pentakisphosphate (rxn54672)
KDO2-lipid IVB (cpd24457): formula C100H178N2O38P2, charge -6, mass 2082.0; SMILES CCCCCCCCCCCCCCCC(=O)O[C@H](CCCCCCCCCCC)CC(=O)N[C@H]1[C@@H](OP(=O)([O-])[O-])O[C@H](CO[C@@H]2O[C@H](CO[C@]3(C(=O)[O-])C[C@@H](O[C@]4(C(=O)[O-])C[C@@H](O)[C@@H](O)[C@@H]([C@H](O)CO)O4)[C@@H](O)[C@@H]([C@H](O)CO)O3)[C@@H](OP(=O)([O-])[O-])[C@H](OC(=O)C[C@H](O)CCCCCCCCCCC)[C@H]2NC(=O)C[C@H](O)CCCCCCCCCCC)[C@@H](O)[C@@H]1OC(=O)C[C@H](O)CCCCCCCCCCC; InChIKey JDVBSHUXBIJYPE-RLUYZOBBSA-H; synonyms alpha-Kdo-(2->4)-alpha-Kdo-(2->6)-lipid IVB; palmitoylated Kdo2-lipid IV; MetaCyc CPD-3861
peptidylamidoglycolate (cpd24458): formula C8H9N3O6R3, charge -1; SMILES *[C@H](NC(=O)[C@H](*)NC(=O)[C@H](*)NC(=O)CO)C(=O)[O-]; MetaCyc CPD-39; reaction: peptidylamidoglycolate <=> Glyoxalate + H+ + Peptidyl amide (rxn20515)
BAS 110 (cpd24461): formula C12H13Cl2N3O2, charge 0, mass 301.0; SMILES COC(n1cncn1)C(C)(O)c1ccc(Cl)cc1Cl; InChIKey ZAIHDCVTOLNXJF-UHFFFAOYSA-N; MetaCyc CPD-4023
BAS 111 (cpd24462): formula C17H25N3O2, charge 0, mass 303.0; SMILES CC(C)(C)C(O)C(CCCOc1ccccc1)n1cncn1; InChIKey UEELDJHOXQEBQT-UHFFFAOYSA-N; MetaCyc CPD-4024
triadimefone (cpd24464): formula C14H16ClN3O2, charge 0, mass 293.0; SMILES CC(C)(C)C(=O)C(Oc1ccc(Cl)cc1)n1nccn1; InChIKey VLXVPGWOLWIVTF-UHFFFAOYSA-N; MetaCyc CPD-4061
alpha-L-aspartylhydroxamate (cpd24465): formula C4H8N2O4, charge 0, mass 148.0; SMILES [NH3+][C@H](CC(=O)NO)C(=O)[O-]; InChIKey ZBYVTTSIVDYQSO-UWTATZPHSA-N; MetaCyc CPD-408
Fe-Mo cofactor (cpd24467): formula C8H12Fe7MoO7S9, charge -6, mass 991.536; SMILES [O-]C(=O)CCC1(CC([O-])=O)O[Mo]23(OC1=O)S1[Fe]45S[Fe]67S8[Fe]9S6[Fe]6%10S[Fe]%11(S24)S3[Fe]11S[Fe]8(S96)[C-4]57%10%111; InChIKey PZOKQADTSQONHG-UHFFFAOYSA-K; synonyms FeMo cofactor; FeMo-co; M-cluster; iron-molybdenum cofactor; iron-sulfur-molybdenum cofactor; MetaCyc CPD-41; reaction: NH3 + 6 H+ + Fe-Mo cofactor => Molybdenum + 9 H2S + N2 + Homocitrate + 7 Fe+2 (rxn19698)
N-acetyl-L-histidine (cpd24478): formula C8H10N3O3, charge -1, mass 197.0; SMILES CC(=O)N[C@@H](Cc1c[nH]cn1)C(=O)[O-]; InChIKey KBOJOGQFRVVWBH-ZETCQYMHSA-M; synonyms (2S)-2-acetamido-3-(1H-imidazol-5-yl)propanoate; N(2)-acetyl-L-histidinate; N(alpha)-acetyl-L-histidine; N-acetyl-L-histidinate anion; N-acetyl-L-histidine(1-); N-alpha-acetyl-L-histidine; MetaCyc CPD-424; ChEBI 57772; reaction: Acetyl-CoA + L-Histidine <=> CoA + H+ + N-acetyl-L-histidine (rxn19895)
CPD-426 (cpd24479): formula C3H3NO3R, charge -1; SMILES *C(=O)NCC(=O)[O-]; synonyms an N-acylglycine; MetaCyc CPD-426; reaction: Glycine + ACYL-COA <=> CoA + H+ + CPD-426 (rxn19857)
CPD-427 (cpd24480): formula C6H8N2O4R, charge -1; SMILES *C(=O)N[C@@H](CCC(N)=O)C(=O)[O-]; synonyms an N-acyl-L-glutamine; MetaCyc CPD-427; reaction: L-Glutamine + ACYL-COA <=> CoA + H+ + CPD-427 (rxn19833)
CPD-432 (cpd24481): formula C26H39N7O17P3RS, charge -4; SMILES *C(C)C(C)C(=O)SCCNC(=O)CCNC(=O)[C@H](O)C(C)(C)COP(=O)([O-])OP(=O)([O-])OC[C@H]1O[C@@H](n2cnc3c(N)ncnc32)[C@H](O)[C@@H]1OP(=O)([O-])[O-]; synonyms a multi-methyl-branched acyl-CoA; MetaCyc CPD-432; reaction: 2 NADPH + 2 H+ + L-methylmalonyl-CoA + ACYL-COA <=> 2 NADP + CoA + CO2 + CPD-432 (rxn20218)
(L)-2-Amino-3-(carboxymethylthio)propionic acid (cpd24482): formula C5H8NO4S, charge -1, mass 179.0; SMILES [NH3+][C@@H](CSCC(=O)[O-])C(=O)[O-]; InChIKey GBFLZEXEOZUWRN-VKHMYHEASA-M; synonyms (2R)-2-ammonio-3-[(carboxylatomethyl)sulfanyl]propanoate; (2R)-2-azaniumyl-3-[(carboxylatomethyl)sulfanyl]propanoate; (L)-2-amino-3-(carboxymethylthio)propanoate; (R)-S-(carboxymethyl)cysteine; S-carboxymethyl-L-cysteine; L-3-((carboxymethyl)thio)alanine; S-(carboxylatomethyl)-L-cysteine; S-Carboxymethyl-L-cysteine; MetaCyc CPD-44; ChEBI 57662; reaction: Thioglycolate + 3-Chloro-D-alanine <=> H+ + Cl- + (L)-2-Amino-3-(carboxymethylthio)propionic acid (rxn27096)
3-methyl-4-cis-hydroxy-2-butenal (cpd24483): formula C5H8O2, charge 0, mass 100.0; SMILES C/C(=C/C=O)CO; InChIKey BSHDRMLUCYMQOP-DJWKRKHSSA-N; MetaCyc CPD-4482; reaction: Adenine + FADH2 + 3-methyl-4-cis-hydroxy-2-butenal => H2O + FAD + cis-Zeatin (rxn23970)
1-(2,4-dichloro-beta-((2,4-dichlorobenzyl)oxy)phenethyl) imidazole (cpd24485): formula C18H15Cl4N2O, charge 1, mass 414.0; SMILES Clc1ccc(COC(Cn2cc[nH+]c2)c2ccc(Cl)cc2Cl)c(Cl)c1; InChIKey BYBLEWFAAKGYCD-UHFFFAOYSA-O; synonyms 1H-imidazole, 1-(2-(2,4-dichlorophenyl)-2-((2,4-dichlorophenyl) methoxy)ethyl)-; imidazole, 1-(2,4-dichloro-beta-((2,4-dichlorobenzyl)oxy) phenethyl)-; imidazole, 1-(2-(2,4-dichlorophenyl)-2-((2,4-dichlorophenyl) methoxy)ethyl)- (9CI); miconazole; MetaCyc CPD-4501
(+-)-cis-4-(3-(4-tert-butylphenyl)-2-methylpropyl)-2,6- dimethylmorpholine (cpd24487): formula C20H34NO, charge 1, mass 303.0; SMILES CC(Cc1ccc(C(C)(C)C)cc1)C[NH+]1C[C@@H](C)O[C@@H](C)C1; InChIKey RYAUSSKQMZRMAI-ALOPSCKCSA-O; synonyms cis-2,6-dimethyl-4-(3-(4-(1,1-dimethylethyl)phenyl)-2- methylpropyl)morpholine; cis-4-(3-(4-(1,1-dimethylethyl)phenyl)-2-methylpropyl)-2,6- dimethylmorpholine (9CI); cis-4-(3-(p-tert-butylphenyl)-2-methylpropyl)-2,6- dimethylmorpholine; cis-fenpropimorph; morpholine, 2,6-dimethyl-4-(3-(4-(1,1-dimethylethyl)phenyl)-2- methylpropyl)-, cis-; MetaCyc CPD-4504
1-naphthalenesulfonamide, n-(6-aminohexyl)-5- chloro- (cpd24488): formula C16H22ClN2O2S, charge 1, mass 340.0; SMILES [NH3+]CCCCCCNS(=O)(=O)c1cccc2c(Cl)cccc12; InChIKey IDEHCMNLNCJQST-UHFFFAOYSA-O; synonyms N-(6-Aminohexyl)-5-chloro-1-naphthalenesulphonamide; N-(6-aminohexyl)-1-chloro-naphthalene-5-sulfonamide; MetaCyc CPD-4507
1, 4-cyclohexanebis (methylamine), N,N'-bis(o- chlorobenzyl)-, dihydrochloride, trans- (cpd24490): formula C22H30Cl2N2, charge 2, mass 390.0; SMILES Clc1ccccc1C[NH2+]CC1CCC(C[NH2+]Cc2ccccc2Cl)CC1; InChIKey RZRPZWGIOOZIBE-UHFFFAOYSA-P; synonyms 1, 4-cyclohexanebis (methylamine), N,N'-bis(o-chlorobenzyl)-, dihydrochloride, trans-; 1, 4-cyclohexanebis(methylamine), N,N'-bis(2-chlorobenzyl)-, dihydrochloride, (E)-; 1,4-cyclohexanebis(methylamine), N, N'-bis(o-chlorobenzyl)-, dihydrochloride; 1,4-cyclohexanedimethanamine, N, N'-bis[ (2-chlorophenyl)methyl] -, dihydrochloride, trans-; benzylamine, N,N'-(1, 4-cyclohexylenedimethylene)bis(2-chloro-, dihydrochloride, (E)-; trans 1,4-bis[[ (2-dichlorobenzyl)amino]ethyl]cyclohexane dichlorhydrate; trans-1, 4-bis(2-chlorobenzylaminomethyl)cyclohexane dihydrochloride; trans-1,4-bis(2-dichlorobenzylaminoethyl)cyclohexane hydrochloride; MetaCyc CPD-4521